Compound: Dihydroechinofuran
KEGG compound C18134

## Properties
  Formula: C16H18O3
  Exact mass: 258.1256
  Mol weight: 258.31

## Reactions
  Dihydroshikonofuran <=> Dihydroechinofuran (R09046)

## Pathways
  Ubiquinone and other terpenoid-quinone biosynthesis (map00130)

## Cross-references
  PubChem: 96024351
  ChEBI: 81531
  J-GLOBAL: J460.241B
